Pathway: Siderophore biosynthesis
Organism: Staphylococcus aureus (strain ED98)

Class: Siderophore biosynthesis

Member: N-(2-amino-2-carboxyethyl)-L-glutamate synthase, gene sbnA (SAAV_0084), UniProt D0K799, EC 2.5.1.140
  O-phospho-L-serine + L-glutamate = N-[(2S)-2-amino-2-carboxyethyl]-L-glutamate + phosphate + H(+) [RHEA:52384]
  Cofactors: pyridoxal 5'-phosphate
  Evidence for the pathway: by similarity
